MNXR173021: aspartate-semialdehyde dehydrogenase

Reaction: 4-Phospho-L-malate + NADPH = 2-Hydroxy-4-oxobutanoic acid + NADP(+) + phosphate
Not balanced or not checked.
Compounds:
- 4-Phospho-L-malate (MNXM1100183; sabiorkM:31071)
- NADPH (MNXM738702; chebi:57783), C21H26N7O17P3, charge -4, SMILES NC(=O)C1=CN([C@@H]2O[C@H](COP(=O)([O-])OP(=O)([O-])OC[C@H]3O[C@@H](N4C=NC5=C4N=CN=C5N)[C@H](OP(=O)([O-])[O-])[C@@H]3O)[C@@H](O)[C@H]2O)C=CC1
- 2-Hydroxy-4-oxobutanoic acid (MNXM1100283; sabiorkM:31371)
- NADP(+) (MNXM5; chebi:58349), C21H25N7O17P3, charge -3, SMILES NC(=O)C1=CC=C[N+]([C@@H]2O[C@H](COP(=O)([O-])OP(=O)([O-])OC[C@H]3O[C@@H](N4C=NC5=C4N=CN=C5N)[C@H](OP(=O)([O-])[O-])[C@@H]3O)[C@@H](O)[C@H]2O)=C1
- phosphate (MNXM9; chebi:43474), HO4P, charge -2, SMILES [H]OP(=O)([O-])[O-]
EC numbers: 1.2.1.11 (aspartate-semialdehyde dehydrogenase)

The same reaction in each source database:
- SABIO-RK 15251: H+ + NADPH + 4-Phospho-L-malate = Phosphate + NADP+ + 2-Hydroxy-4-oxobutanoic acid
